Organism: Bifidobacterium longum (strain NCC 2705)

Sub-pathway: D-xylulose 5-phosphate from L-arabinose (bacterial route)
Step 1 of 3: L-arabinose isomerase, gene araA (BL0272), UniProt Q8G7J3, EC 5.3.1.4
  beta-L-arabinopyranose = L-ribulose [RHEA:14821]
  Cofactors: Mn(2+)
  Evidence for the pathway: by sequence model

Pathway: L-arabinose degradation via L-ribulose (carbohydrate degradation) in Bifidobacterium longum (strain NCC 2705).
